Pathway figure: Autoimmune Rheumatic Diseases: An Update on the Role of Atherogenic Electronegative LDL and Potential Therapeutic Strategies
Paper: Autoimmune Rheumatic Diseases: An Update on the Role of Atherogenic Electronegative LDL and Potential Therapeutic Strategies. Der-Yuan Chen, et al. J Clin Med. 2021 May;10(9):1992. PMC8124242, F1
Text mining of the figure suggests these Homo sapiens genes: NUCB2, OLR1, DDX41, IL18, DYM

Caption: The probable atherogenic role of electronegative LDL (LDL(−)/L5) in patients with AIRDs. The increased levels of LDL (−) may be produced by lipolysis with non-esterified fatty acid (NEFA) loading in patients with diabetes. Cigarette smoking is associated with L5 formation and LOX-1-induced atherosclerosis. C-reactive protein induces LOX-1 expression. L5/LDL (−) and the LOX-1 signaling pathway lead to atherogenesis, vascular inflammation, and platelet activation/aggregation. LDL: low-density lipoprotein; LOX-1: lectin-like oxidized low-density lipoprotein receptor 1; HTN: hypertension; DM: diabetes mellitus; NSAIDs: nonsteroidal anti-inflammatory drugs; Abs.: autoantibodies; oxLDL: oxidized LDL; IL-1β: interleukin 1β; CVD: cardiovascular disease.
